Type: protein family
Organism: Homo sapiens

Targets:
[this protein family] stabilizes GPSM3 by binding; target modified by phosphorylation:Ser35. PMID 22843681
[this protein family] up-regulates GRB10 by binding. PMID 15722337
[this protein family] up-regulates the activity of HJURP by binding. PMID 17256767
[this protein family] down-regulates AKT1S1 by binding; target in mTORC1. PMID 20006481
[this protein family] down-regulates BAD by binding. PMID 8929531, PMID 10949026
[this protein family] down-regulates BCL2L11 by binding. PMID 16282323
[this protein family] down-regulates the activity of CABLES1 by binding. PMID 25361894
[this protein family] down-regulates the activity of EDC3 by binding. PMID 20051463
[this protein family] down-regulates FOXO (protein family) by binding. PMID 19188143, PMID 1010227
[this protein family] down-regulates FOXO3 by binding. PMID 1010227, PMID 19188143
[this protein family] down-regulates HDAC5 by binding. PMID 12058061
[this protein family] down-regulates KHSRP by binding. PMID 17177604
[this protein family] down-regulates MAP3K5 by binding. PMID 10411906
[this protein family] down-regulates the activity of NEFL by binding. PMID 23230147
[this protein family] down-regulates RASSF1 by binding. PMID 21776416
[this protein family] down-regulates the activity of RGS18 by binding. PMID 24244663
[this protein family] down-regulates the activity of TNK1 by binding. PMID 34504101
[this protein family] down-regulates WWTR1 by binding. PMID 21084559
[this protein family] down-regulates YAP1 by binding. PMID 12535517, PMID 21084559
[this protein family] down-regulates mTORC1 (complex) by binding. PMID 20006481
[this protein family] down-regulates the activity of MLXIPL by relocalization. PMID 26984404

Regulator: 14-3-3
Identifier: SIGNOR-PF7
Members: YWHAQ, YWHAB, SFN, YWHAG, YWHAE, YWHAZ, YWHAH